MNXR135868: Lysophospholipase L2 (acyltransferase, 2-acyl-glycerophosphoethanolamine, n-C14:1)

Reaction: Phosphatidylglycerol ditetradec-7-enoyl + 2-Acyl-sn-glycero-3-phosphoethanolamine tetradec-7-enoyl = acyl phosphatidylglycerol tetradec-7-enoyl + sn-glycero-3-phosphoethanolamine
Not balanced or not checked.
Compounds:
- Phosphatidylglycerol ditetradec-7-enoyl (MNXM145918; seedM:cpd15537)
- 2-Acyl-sn-glycero-3-phosphoethanolamine tetradec-7-enoyl (MNXM146497; seedM:cpd15338)
- acyl phosphatidylglycerol tetradec-7-enoyl (MNXM148034; seedM:cpd15404)
- sn-glycero-3-phosphoethanolamine (MNXM734941; chebi:143890), C5H14NO6P, charge 0, SMILES [NH3+]CCOP(=O)([O-])OC[C@H](O)CO

The same reaction in each source database:
- ModelSEED rxn08826 (Lysophospholipase L2 (acyltransferase, 2-acyl-glycerophosphoethanolamine, n-C14:1); LPLIPAL2ATE141): 2-Acyl-sn-glycero-3-phosphoethanolamine tetradec-7-enoyl + Phosphatidylglycerol ditetradec-7-enoyl = Glycerophosphoethanolamine + acyl phosphatidylglycerol tetradec-7-enoyl
